Possible Homo sapiens genes, matched automatically to the figure's text: SHC1, RASA1, GRB2, RAF1

Caption: ‘Ephrin Receptor Signaling’ was the second canonical IPA pathway induced in LR rats upon FST exposure. Upregulated molecules are shown in red. Blind lines denote binding, arrows signify activation, whereas T-like lines indicate inhibition. EphA5 Ephrin A5 receptor, EphB2 Ephrin B2 receptor, Erk1/2 mitogen-activated protein kinase 1, GRB2 growth factor receptor-bound protein 2, MAPKK1/2 mitogen-activated protein kinase 2, RASA1 RAS p21 protein activator (GTPase-activating protein) 1, RAF1 v-raf-1 murine leukemia viral oncogene homolog 1, Shc1 Src homology 2 domain containing) transforming protein 1, SOS son of sevenless homolog 2.
Paper: Forced swim test induces divergent global transcriptomic alterations in the hippocampus of high versus low novelty-seeker rats. Pothitos M Pitychoutis, et al. Hum Genomics. 2014;8(1):4-4. PMC3941591, F5
Pathway figure: ‘Ephrin Receptor Signaling’ was the second canonical IPA pathway induced in LR rats upon FST exposure
